Regulator: RUNX3 (RUNX family transcription factor 3)
Species: Homo sapiens
Database: CollecTRI2
Regulator class: DNA-binding transcription factor
Content: signed links from curated resources and from text mining of abstracts (ExTRI2); counts in brackets are statements of an increase or a decrease

Activated targets (105):
- ACAN (aggrecan): ExTRI2, NTNU Curated (4 up, 0 down); PMID 23625810, 36261443
- AGTRAP (angiotensin II receptor associated protein): ExTRI2, NTNU Curated (3 up, 0 down); PMID 21586669
- ARID5B (AT-rich interaction domain 5B): ExTRI2; PMID 28256501
- BCL2L11 (BCL2 like 11): ExTRI2, NTNU Curated (17 up, 0 down); PMID 16373335, 16738314, 23652987, 34397327, 26375442, 29864933, 16627973, 17384682
- BIRC3 (baculoviral IAP repeat containing 3): ExTRI2; PMID 26186909
- BMI1 (BMI1 proto-oncogene, polycomb ring finger): ExTRI2; PMID 20228843
- BMP6 (bone morphogenetic protein 6): ExTRI2 (3 up, 0 down); PMID 34611951
- CAPN10 (calpain 10): ExTRI2, TRRUST, SIGNOR (4 up, 0 down); PMID 17956589
- CASP2 (caspase 2): ExTRI2, TRRUST, SIGNOR (4 up, 0 down); PMID 17956589
- CASP3 (caspase 3): ExTRI2, TRRUST (4 up, 0 down); PMID 15930301, 19290488, 20492341
- CASP7 (caspase 7): TRRUST; PMID 15930301
- CASP8 (caspase 8): ExTRI2, TRRUST, DoRothEA_A (3 up, 0 down); PMID 15930301, 18259121
- CCL20 (C-C motif chemokine ligand 20): ExTRI2 (2 up, 0 down); PMID 31898342
- CCL3 (C-C motif chemokine ligand 3): ExTRI2 (2 up, 0 down); PMID 31898342
- CCND2 (cyclin D2): ExTRI2; PMID 31311113
- CCR3 (C-C motif chemokine receptor 3): ExTRI2; PMID 37189103
- CCR5 (C-C motif chemokine receptor 5): ExTRI2 (2 up, 0 down); PMID 37189103, 31898342
- CD6 (CD6 molecule): ExTRI2, TRRUST, GEREDB; PMID 19446338
- CD79A (CD79a molecule): ExTRI2, NTNU Curated (4 up, 0 down); PMID 9862705, 10748032, 28628107
- CD8A (CD8 subunit alpha): ExTRI2, GEREDB, NTNU Curated (3 up, 1 down); PMID 14500656, 23018457, 33815354, 25360000, 22025728
- CDH1 (cadherin 1): ExTRI2 (9 up, 2 down); PMID 28977878, 28030842, 36518886, 22488108, 29254144
- CDKN1A (cyclin dependent kinase inhibitor 1A): ExTRI2, TRRUST, NTNU Curated (22 up, 2 down); PMID 20599712, 18570183, 16135801, 17470130, 17662272, 21205092, 28846108, 24100442 and 6 more
- CLDN1 (claudin 1): ExTRI2 (2 up, 1 down); PMID 32754286, 19706291, 29417297
- CLDN7 (claudin 7): TRRUST; PMID 19706291
- CLEC4G (C-type lectin domain family 4 member G): ExTRI2, TRRUST (3 up, 0 down); PMID 19111020, 7165556
- COL6A1 (collagen type VI alpha 1 chain): ExTRI2 (2 up, 0 down); PMID 30258965
- CYP11A1 (cytochrome P450 family 11 subfamily A member 1): ExTRI2 (2 up, 0 down); PMID 27301496
- CYP19A1 (cytochrome P450 family 19 subfamily A member 1): ExTRI2 (2 up, 1 down); PMID 30377784, 37229876
- DCTN6 (dynactin subunit 6): ExTRI2 (4 up, 0 down); PMID 20492341, 30553475, 22457727, 15930301
- DDIT3 (DNA damage inducible transcript 3): ExTRI2; PMID 30692634
- DLX5 (distal-less homeobox 5): ExTRI2; PMID 29039519
- DNASE1 (deoxyribonuclease 1): ExTRI2, TRRUST, SIGNOR (4 up, 0 down); PMID 17956589
- EIF2AK3 (eukaryotic translation initiation factor 2 alpha kinase 3): ExTRI2; PMID 20623301
- ELANE (elastase, neutrophil expressed): SIGNOR (2 up, 0 down); PMID 14594802
- ENTPD1 (ectonucleoside triphosphate diphosphohydrolase 1): ExTRI2; PMID 35730568
- EOMES (eomesodermin): ExTRI2, GEREDB, NTNU Curated (2 up, 0 down); PMID 20399120, 19139168, 20126642, 29305435
- FADD (Fas associated via death domain): ExTRI2, TRRUST, SIGNOR (4 up, 0 down); PMID 17956589
- FBXO4 (F-box protein 4): ExTRI2; PMID 35272674
- FGFR2 (fibroblast growth factor receptor 2): ExTRI2 (2 up, 0 down); PMID 36816737
- FN1 (fibronectin 1): ExTRI2; PMID 28699302
- FOXO3 (forkhead box O3): ExTRI2; PMID 25948105
- FOXP3 (forkhead box P3): ExTRI2, NTNU Curated (4 up, 0 down); PMID 19917773, 35064420, 28487507
- GALNT6 (polypeptide N-acetylgalactosaminyltransferase 6): ExTRI2 (2 up, 0 down); PMID 35909886, 37502578
- GLA (galactosidase alpha): ExTRI2 (9 up, 0 down); PMID 14635047, 20016942, 15688346, 17978583, 9862705
- GLI1 (GLI family zinc finger 1): ExTRI2; PMID 15668330
- GZMB (granzyme B): ExTRI2, NTNU Curated; PMID 19139168, 33815354, 20126642, 22984619, 35197967
- HAMP (hepcidin antimicrobial peptide): ExTRI2 (2 up, 0 down); PMID 34611951
- HEY1 (hes related family bHLH transcription factor with YRPW motif 1): ExTRI2; PMID 27916094
- HMOX1 (heme oxygenase 1): ExTRI2; PMID 29074538
- IBSP (integrin binding sialoprotein): ExTRI2; PMID 32195247
- IFNG (interferon gamma): ExTRI2, CytReg, NTNU Curated (9 up, 1 down); PMID 20574006, 17195845, 19139168, 22685315, 20399120, 29305435, 24415943, 34719421 and 1 more
- IHH (Indian hedgehog signaling molecule): ExTRI2, GEREDB (4 up, 0 down); PMID 17089004, 16164229, 29137952
- IL12RB2 (interleukin 12 receptor subunit beta 2): ExTRI2; PMID 30258450
- IL17A (interleukin 17A): ExTRI2; PMID 24961879
- IL1B (interleukin 1 beta): ExTRI2, NTNU Curated (3 up, 0 down); PMID 21523770
- IL23A (interleukin 23 subunit alpha): ExTRI2 (2 up, 0 down); PMID 25008775
- ING1 (inhibitor of growth family member 1): ExTRI2, TRRUST, SIGNOR (5 up, 0 down); PMID 17956589, 37156453
- ING4 (inhibitor of growth family member 4): ExTRI2, TRRUST, SIGNOR (4 up, 0 down); PMID 17956589
- INHA (inhibin subunit alpha): ExTRI2; PMID 30377784
- INHBA (inhibin subunit beta A): ExTRI2; PMID 30377784
- INHBB (inhibin subunit beta B): ExTRI2; PMID 30377784
- IRF4 (interferon regulatory factor 4): ExTRI2; PMID 29669249
- ITGA1 (integrin subunit alpha 1): ExTRI2 (2 up, 0 down); PMID 37269830
- ITGA4 (integrin subunit alpha 4): ExTRI2, GEREDB, NTNU Curated (2 up, 0 down); PMID 16164020
- ITGAE (integrin subunit alpha E): ExTRI2, GEREDB, NTNU Curated (6 up, 1 down); PMID 16034110, 17222403, 16651517, 34129058
- ITGAL (integrin subunit alpha L): ExTRI2, NTNU Curated (3 up, 0 down); PMID 12855590, 16164020, 20615577
- KIR2DL4 (killer cell immunoglobulin like receptor, two Ig domains and long cytoplasmic tail 4): ExTRI2; PMID 32759296
- KLRB1 (killer cell lectin like receptor B1): ExTRI2; PMID 35490198
- LPAR1 (lysophosphatidic acid receptor 1): ExTRI2; PMID 34754888
- METTL3 (methyltransferase 3, N6-adenosine-methyltransferase complex catalytic subunit): ExTRI2; PMID 35710754
- MIR146B (microRNA 146b): ExTRI2; PMID 26451077
- MIR185 (microRNA 185): ExTRI2; PMID 24763054
- MIR30A (microRNA 30a): ExTRI2; PMID 24447545
- MLIP (muscular LMNA interacting protein): ExTRI2; PMID 24229708
- MR1 (major histocompatibility complex, class I-related): ExTRI2; PMID 35114276
- MYC (MYC proto-oncogene, bHLH transcription factor): ExTRI2, TRRUST, GEREDB, NTNU Curated (7 up, 5 down); PMID 20442291, 24447505, 34803166, 35114276, 37190031, 31991537, 33600870
- NCR1 (natural cytotoxicity triggering receptor 1): ExTRI2, NTNU Curated (3 up, 0 down); PMID 22253448, 29636640
- NTRK1 (neurotrophic receptor tyrosine kinase 1): ExTRI2; PMID 18385258
- NTRK3 (neurotrophic receptor tyrosine kinase 3): ExTRI2 (7 up, 0 down); PMID 18385258, 26061886, 17584746, 28007784, 34360553, 24173031, 12732178
- PRDM1 (PR/SET domain 1): ExTRI2; PMID 29669249
- PRG4 (proteoglycan 4): ExTRI2; PMID 36261443
- PTCH1 (patched 1): ExTRI2; PMID 15668330
- PTCH2 (patched 2): ExTRI2; PMID 15668330
- PTGR1 (prostaglandin reductase 1): ExTRI2; PMID 37582751
- PTHLH (parathyroid hormone like hormone): ExTRI2; PMID 28030842
- PVT1 (Pvt1 oncogene): ExTRI2; PMID 35913453
- SCGB1A1 (secretoglobin family 1A member 1): ExTRI2 (2 up, 0 down); PMID 20623301
- SHH (sonic hedgehog signaling molecule): ExTRI2; PMID 15668330
- SLC22A17 (solute carrier family 22 member 17): ExTRI2, NTNU Curated, Pavlidis2021 (2 up, 1 down); PMID 19229297
- SMAD4 (SMAD family member 4): ExTRI2 (2 up, 0 down); PMID 28598076, 23652987
- SNAI2 (snail family transcriptional repressor 2): ExTRI2 (3 up, 0 down); PMID 21288908
- SNHG5 (small nucleolar RNA host gene 5): ExTRI2; PMID 33111341
- SRC (SRC proto-oncogene, non-receptor tyrosine kinase): ExTRI2 (2 up, 0 down); PMID 27990641
- TBX21 (T-box transcription factor 21): ExTRI2 (3 up, 2 down); PMID 36735165, 35490198, 35381213, 35626671, 25270738
- TCF4 (transcription factor 4): ExTRI2, TRRUST, DoRothEA_A (3 up, 1 down); PMID 24447505, 29916101
- TGFB1 (transforming growth factor beta 1): ExTRI2 (4 up, 1 down); PMID 20623301, 32730779, 15300196, 34813022
- THBS1 (thrombospondin 1): ExTRI2, NTNU Curated; PMID 23846726
- TIMP1 (TIMP metallopeptidase inhibitor 1): ExTRI2, TRRUST, NTNU Curated (5 up, 1 down); PMID 21128246, 22457727, 34813022
- TIMP2 (TIMP metallopeptidase inhibitor 2): ExTRI2 (2 up, 0 down); PMID 24475196
- TLR3 (toll like receptor 3): ExTRI2; PMID 27793801
- TNFRSF10B (TNF receptor superfamily member 10b): ExTRI2 (3 up, 0 down); PMID 30692634, 33129959
- TNFRSF11B (TNF receptor superfamily member 11b): ExTRI2; PMID 28030842
- TNFRSF17 (TNF receptor superfamily member 17): ExTRI2; PMID 19403666
- TNFSF11 (TNF superfamily member 11): ExTRI2; PMID 28030842
- TRAF6 (TNF receptor associated factor 6): ExTRI2, TRRUST, SIGNOR (4 up, 0 down); PMID 17956589

Repressed targets (101):
- CCL19 (C-C motif chemokine ligand 19): ExTRI2 (1 up, 1 down); PMID 26239696
- TXN2 (thioredoxin 2): ExTRI2, TRRUST, SIGNOR (0 up, 5 down); PMID 17956589
- SP7 (Sp7 transcription factor): ExTRI2, NTNU Curated (0 up, 8 down); PMID 17352693, 34431433
- BECN1 (beclin 1): ExTRI2; PMID 24750349
- SOX9 (SRY-box transcription factor 9): ExTRI2; PMID 32661874
- LGR5 (leucine rich repeat containing G protein-coupled receptor 5): ExTRI2; PMID 22899304, 23950932
- MYH11 (myosin heavy chain 11): ExTRI2; PMID 34813022
- ITGB2 (integrin subunit beta 2): ExTRI2, GEREDB (1 up, 1 down); PMID 14765120, 16164020
- MMP9 (matrix metallopeptidase 9): ExTRI2, TRRUST, DoRothEA_A (1 up, 11 down); PMID 21128246, 25428380, 32323849, 27633042, 28765934, 23457532, 34082012, 32184893
- ABCC2 (ATP binding cassette subfamily C member 2): ExTRI2 (0 up, 2 down); PMID 26985715, 23664167
- RUNX1 (RUNX family transcription factor 1): ExTRI2, TRRUST, TFactS, NTNU Curated, DoRothEA_A (0 up, 23 down); PMID 19403666, 15688019, 17488194, 19603429, 16584381, 35490198, 28299664, 26883634 and 3 more
- CDH17 (cadherin 17): ExTRI2; PMID 21567391
- CEBPA (CCAAT enhancer binding protein alpha): ExTRI2; PMID 32341038
- GATA3 (GATA binding protein 3): ExTRI2; PMID 19933870
- WNT4 (Wnt family member 4): TRRUST; PMID 22171134
- MIR186 (microRNA 186): ExTRI2; PMID 28977878
- CDX2 (caudal type homeobox 2): ExTRI2 (1 up, 2 down); PMID 21277301, 15358215
- CDK2 (cyclin dependent kinase 2): ExTRI2; PMID 22457727
- GYPA (glycophorin A (MNS blood group)): ExTRI2; PMID 35075235
- KRAS (KRas proto-oncogene, GTPase): ExTRI2 (0 up, 2 down); PMID 32765634
- BCL2 (BCL2 apoptosis regulator): ExTRI2, NTNU Curated (0 up, 6 down); PMID 15756676, 18259121, 24750349
- CLDN5 (claudin 5): ExTRI2; PMID 29499952
- PGP (phosphoglycolate phosphatase): ExTRI2; PMID 15756676
- KIR3DL1 (killer cell immunoglobulin like receptor, three Ig domains and long cytoplasmic tail 1): NTNU Curated; PMID 15778373
- BAX (BCL2 associated X, apoptosis regulator): ExTRI2 (2 up, 1 down); PMID 24250365, 30362160
- ICAM3 (intercellular adhesion molecule 3): ExTRI2, TRRUST, DoRothEA_A (0 up, 3 down); PMID 22479382
- MYCN (MYCN proto-oncogene, bHLH transcription factor): ExTRI2; PMID 23851507
- WT1 (WT1 transcription factor): ExTRI2; PMID 23370707
- KIR2DL5B (killer cell immunoglobulin like receptor, two Ig domains and long cytoplasmic tail 5B): ExTRI2; PMID 15778373
- CDK4 (cyclin dependent kinase 4): ExTRI2; PMID 22457727
- CD4 (CD4 molecule): ExTRI2, GEREDB, NTNU Curated (2 up, 32 down); PMID 15034051, 16034110, 12796513, 14500656, 17878336, 19917777, 23310955, 24836425 and 9 more
- CCNB1 (cyclin B1): ExTRI2; PMID 34082012
- NFKBIA (NFKB inhibitor alpha): ExTRI2; PMID 35913453
- CFLAR (CASP8 and FADD like apoptosis regulator): TRRUST, SIGNOR, DoRothEA_A (0 up, 5 down); PMID 17956589
- VWF (von Willebrand factor): ExTRI2 (0 up, 3 down); PMID 24532149, 23370707
- CNN1 (calponin 1): ExTRI2; PMID 34813022
- VIM (vimentin): ExTRI2 (0 up, 8 down); PMID 24447545, 32765634, 22488108, 34052627
- BIRC5 (baculoviral IAP repeat containing 5): NTNU Curated (0 up, 3 down); PMID 24636883
- CSF1R (colony stimulating factor 1 receptor): ExTRI2; PMID 32341038
- KISS1 (KiSS-1 metastasis suppressor): ExTRI2; PMID 27301496
- VEGFA (vascular endothelial growth factor A): ExTRI2 (1 up, 13 down); PMID 24532149, 17085650, 23370707, 23457532, 24475196, 36038349, 27633042, 31278361 and 3 more
- CCR7 (C-C motif chemokine receptor 7): ExTRI2, GEREDB, NTNU Curated (0 up, 4 down); PMID 16027362
- ZBTB7B (zinc finger and BTB domain containing 7B): ExTRI2 (1 up, 3 down); PMID 23018457, 32424141, 26254341, 22370763
- AKT1 (AKT serine/threonine kinase 1): ExTRI2, NTNU Curated (0 up, 8 down); PMID 22231444, 24042352
- ABCB1 (ATP binding cassette subfamily B member 1): ExTRI2, NTNU Curated (0 up, 6 down); PMID 15756676
- TAGLN (transgelin): ExTRI2; PMID 34813022
- CCND1 (cyclin D1): ExTRI2, TRRUST, NTNU Curated (0 up, 5 down); PMID 15930301, 24042352, 22457727, 34082012, 22231444
- CXCL11 (C-X-C motif chemokine ligand 11): ExTRI2 (1 up, 1 down); PMID 26239696
- TJP1 (tight junction protein 1): ExTRI2; PMID 29499952
- CXCL8 (C-X-C motif chemokine ligand 8): ExTRI2, GEREDB (1 up, 3 down); PMID 20615577
- AREG (amphiregulin): ExTRI2; PMID 37382276
- SMAD3 (SMAD family member 3): ExTRI2 (0 up, 2 down); PMID 20623301, 34397327
- ABCC3 (ATP binding cassette subfamily C member 3): ExTRI2 (0 up, 2 down); PMID 26985715
- SIRT1 (sirtuin 1): ExTRI2 (1 up, 1 down); PMID 33641223, 34052838
- MSH3 (mutS homolog 3): ExTRI2 (0 up, 4 down); PMID 15756676
- IL4 (interleukin 4): ExTRI2, CytReg, GEREDB, NTNU Curated (3 up, 14 down); PMID 17195845, 19338776, 24266874, 17646405, 34719421
- ABCC1 (ATP binding cassette subfamily C member 1 (ABCC1 blood group)): ExTRI2, NTNU Curated (0 up, 6 down); PMID 15756676, 26985715, 23664167, 11322768
- SPP1 (secreted phosphoprotein 1): ExTRI2, NTNU Curated (1 up, 8 down); PMID 23774402, 24961879
- JAG1 (jagged canonical Notch ligand 1): ExTRI2, TRRUST, NTNU Curated (0 up, 8 down); PMID 21637926, 22488108
- BCL6 (BCL6 transcription repressor): ExTRI2 (0 up, 2 down); PMID 28604718
- RUNX2 (RUNX family transcription factor 2): ExTRI2, GEREDB (1 up, 1 down); PMID 17013873, 29039519
- CDH2 (cadherin 2): ExTRI2; PMID 22488108
- CCL5 (C-C motif chemokine ligand 5): ExTRI2 (0 up, 4 down); PMID 26239696, 32218434
- PEA15 (proliferation and apoptosis adaptor protein 15): ExTRI2, TRRUST, SIGNOR (0 up, 5 down); PMID 17956589
- PECAM1 (platelet and endothelial cell adhesion molecule 1): ExTRI2 (0 up, 2 down); PMID 24532149
- TGFB2 (transforming growth factor beta 2): ExTRI2 (0 up, 2 down); PMID 22785323, 27916094
- CD36 (CD36 molecule (CD36 blood group)): TRRUST; PMID 16887969
- HSPD1 (heat shock protein family D (Hsp60) member 1): ExTRI2, TRRUST, SIGNOR (0 up, 5 down); PMID 17956589
- CDKN1B (cyclin dependent kinase inhibitor 1B): ExTRI2 (0 up, 2 down); PMID 22457727, 31311113
- IKBKB (inhibitor of nuclear factor kappa B kinase subunit beta): SIGNOR (0 up, 3 down); PMID 17956589
- THY1 (Thy-1 cell surface antigen): ExTRI2; PMID 23370707
- SLC7A11 (solute carrier family 7 member 11): ExTRI2; PMID 37156453
- SOD3 (superoxide dismutase 3): ExTRI2; PMID 30692634
- MMP2 (matrix metallopeptidase 2): ExTRI2 (3 up, 3 down); PMID 27633042, 24002642, 32184893, 34082012, 21922326, 24475196
- ID2 (inhibitor of DNA binding 2): ExTRI2; PMID 29039519
- FSHB (follicle stimulating hormone subunit beta): ExTRI2 (1 up, 1 down); PMID 30377784, 27301496
- TIAL1 (TIA1 cytotoxic granule associated RNA binding protein like 1): ExTRI2, TRRUST, SIGNOR (0 up, 5 down); PMID 17956589
- KRT1 (keratin 1): ExTRI2 (0 up, 3 down); PMID 36077435
- CXCR5 (C-X-C motif chemokine receptor 5): ExTRI2; PMID 28604718
- ICAM1 (intercellular adhesion molecule 1): ExTRI2 (0 up, 2 down); PMID 25428380
- SHOX2 (SHOX homeobox 2): ExTRI2; PMID 22103411
- KIT (KIT proto-oncogene, receptor tyrosine kinase): ExTRI2; PMID 35490198
- ALPP (alkaline phosphatase, placental): ExTRI2; PMID 29039519
- CHUK (component of inhibitor of nuclear factor kappa B kinase complex): SIGNOR (0 up, 3 down); PMID 17956589
- TNF (tumor necrosis factor): ExTRI2; PMID 36523165
- TCF7 (transcription factor 7): ExTRI2 (0 up, 3 down); PMID 28604718
- KRT10 (keratin 10): ExTRI2 (0 up, 3 down); PMID 36077435
- CAT (catalase): ExTRI2; PMID 17218010
- ERBB2 (erb-b2 receptor tyrosine kinase 2): ExTRI2; PMID 34532112
- CALCA (calcitonin related polypeptide alpha): ExTRI2; PMID 37602826
- HIF1A (hypoxia inducible factor 1 subunit alpha): ExTRI2 (0 up, 8 down); PMID 28699703, 23542169, 30968151
- OCLN (occludin): ExTRI2; PMID 29499952
- CTNNB1 (catenin beta 1): ExTRI2 (1 up, 3 down); PMID 29916101, 28795320, 34217777, 32651460
- GLUD1 (glutamate dehydrogenase 1): ExTRI2; PMID 35272674
- HES1 (hes family bHLH transcription factor 1): ExTRI2, TRRUST (1 up, 3 down); PMID 19800882, 27916094
- ABCC5 (ATP binding cassette subfamily C member 5): ExTRI2 (0 up, 2 down); PMID 26985715, 23664167
- TSLP (thymic stromal lymphopoietin): ExTRI2; PMID 24961879
- ID1 (inhibitor of DNA binding 1): ExTRI2; PMID 29039519
- CDKN2A (cyclin dependent kinase inhibitor 2A): ExTRI2; PMID 24344258
- NOTCH1 (notch receptor 1): ExTRI2 (0 up, 4 down); PMID 37684540, 27916094
- NTRK2 (neurotrophic receptor tyrosine kinase 2): ExTRI2, GEREDB, NTNU Curated (0 up, 13 down); PMID 17584746, 31308194, 16446142, 20034568

Targets with no sign in the literature, given a positive sign by the database's default rules (54):
- ULBP2 (UL16 binding protein 2): ExTRI2; PMID 36092942
- HDAC5 (histone deacetylase 5): ExTRI2; PMID 25531695
- TRDV1 (T cell receptor delta variable 1): ExTRI2; PMID 36092942
- CASP9 (caspase 9): ExTRI2; PMID 16166423
- MPO (myeloperoxidase): ExTRI2; PMID 20714105
- LGALS4 (galectin 4): ExTRI2; PMID 16166423
- GSDMA (gasdermin A): ExTRI2; PMID 17471240
- DNMT1 (DNA methyltransferase 1): ExTRI2; PMID 18953836, 20492341
- MIR496 (microRNA 496): ExTRI2; PMID 34754888
- SLTM (SAFB like transcription modulator): ExTRI2; PMID 16166423
- ROCK1 (Rho associated coiled-coil containing protein kinase 1): ExTRI2; PMID 22903063
- GATA1 (GATA binding protein 1): ExTRI2; PMID 31171641
- MIR802 (microRNA 802): ExTRI2; PMID 35633990
- VAV3 (vav guanine nucleotide exchange factor 3): ExTRI2; PMID 16166423
- APOE (apolipoprotein E): ExTRI2; PMID 37253165
- PRF1 (perforin 1): NTNU Curated; PMID 19139168
- S100A11 (S100 calcium binding protein A11): ExTRI2; PMID 16166423
- COL1A1 (collagen type I alpha 1 chain): ExTRI2; PMID 34431433
- CD55 (CD55 molecule (Cromer blood group)): ExTRI2; PMID 16166423
- LGALS3 (galectin 3): ExTRI2; PMID 12604608
- MDM2 (MDM2 proto-oncogene): NTNU Curated; PMID 19808967
- PRTN3 (proteinase 3): ExTRI2; PMID 20714105
- PRSS55 (serine protease 55): ExTRI2; PMID 37584829
- AXIN2 (axin 2): ExTRI2, NTNU Curated; PMID 24447505
- PRKCQ (protein kinase C theta): ExTRI2; PMID 23086478
- TOMM40 (translocase of outer mitochondrial membrane 40): ExTRI2; PMID 37253165
- YBX1 (Y-box binding protein 1): ExTRI2; PMID 34082012
- BGLAP (bone gamma-carboxyglutamate protein): ExTRI2; PMID 34431433
- YAP1 (Yes1 associated transcriptional regulator): ExTRI2; PMID 27425596
- TOX2 (TOX high mobility group box family member 2): ExTRI2; PMID 37032358
- ESAM (endothelial cell adhesion molecule): ExTRI2; PMID 24204843
- MS4A6A (membrane spanning 4-domains A6A): ExTRI2; PMID 37253165
- LILRB3 (leukocyte immunoglobulin like receptor B3): NTNU Curated; PMID 21555536
- KLF1 (KLF transcription factor 1): ExTRI2; PMID 31171641
- FUT8 (fucosyltransferase 8): ExTRI2; PMID 32128391
- IL13 (interleukin 13): ExTRI2; PMID 34719421
- IL17B (interleukin 17B): ExTRI2; PMID 33528856
- MGAT3 (beta-1,4-mannosyl-glycoprotein 4-beta-N-acetylglucosaminyltransferase): ExTRI2; PMID 32128391
- SPI1 (Spi-1 proto-oncogene): ExTRI2; PMID 37253165
- RAG1 (recombination activating 1): ExTRI2; PMID 33528856
- TRIB2 (tribbles pseudokinase 2): ExTRI2; PMID 36884349
- GPC3 (glypican 3): ExTRI2; PMID 37680942
- HOXA9 (homeobox A9): ExTRI2; PMID 29054094
- IL2 (interleukin 2): ExTRI2; PMID 34719421
- IL5 (interleukin 5): ExTRI2; PMID 34719421
- ROCK2 (Rho associated coiled-coil containing protein kinase 2): ExTRI2; PMID 22903063
- HMGA2 (high mobility group AT-hook 2): ExTRI2; PMID 23950932
- KLRD1 (killer cell lectin like receptor D1): ExTRI2; PMID 22253448
- CBFB (core-binding factor subunit beta): ExTRI2; PMID 34397327
- TNFRSF4 (TNF receptor superfamily member 4): ExTRI2; PMID 20019337
- CTSE (cathepsin E): ExTRI2; PMID 16166423
- EGF (epidermal growth factor): ExTRI2; PMID 22785323
- RBM38 (RNA binding motif protein 38): ExTRI2; PMID 26046131
- CCNL2 (cyclin L2): ExTRI2; PMID 22457727
